Category: LDLR
Organism: Homo sapiens
Source: UniProt family, family

Members (15):
- LDLR, LDLRAD1, LDLRAD2, LDLRAD3, LRP1, LRP10, LRP11, LRP12, LRP1B, LRP2, LRP3, LRP4, LRP5, LRP6, LRP8